Coenzyme A biosynthesis in Solidesulfovibrio magneticus (strain ATCC 700980 / DSM 13731 / RS-1) (Desulfovibrio magneticus)

Class: Cofactor biosynthesis

Sub-pathway: CoA from (R)-pantothenate
Step 4 of 5: Phosphopantetheine adenylyltransferase, gene coaD (DMR_21720), UniProt C4XSE1, EC 2.7.7.3
  (R)-4'-phosphopantetheine + ATP + H(+) = 3'-dephospho-CoA + diphosphate [RHEA:19801]
  Cofactors: Mg(2+)
  Location: Cytoplasm
  Evidence for the pathway: by sequence model
